Complex: Brd4-Rfc complex
Species: Mus musculus
Database: CORUM
Description: BRD4 regulates cell cycle progression from G1 to S phase by interacting with RFC1.
Functions: mitotic cell cycle; regulation of cell cycle; G1/S transition of mitotic cell cycle; nucleus
Purification: anti tag coimmunoprecipitation
Reference: PMID 12192049

Subunits (6):
- Brd4 (bromodomain containing 4): Bromodomain-containing protein 4
- Rfc1 (replication factor C (activator 1) 1): Replication factor C subunit 1 
- Rfc2 (replication factor C (activator 1) 2): Replication factor C subunit 2
- Rfc3 (replication factor C (activator 1) 3): Replication factor C subunit 3 
- Rfc4 (replication factor C (activator 1) 4): Replication factor C subunit 4
- Rfc5 (replication factor C (activator 1) 5): Replication factor C subunit 5
